Relations of Homo sapiens ISOC1 in Comparative Toxicogenomics Database, through Pathway Commons
This database curates links between chemicals and genes. Its gene-to-gene pairs are inferred by rule, often only because both genes are linked to the same chemical, so the cited papers may not show a direct effect.

ISOC1 has its expression controlled by FGF2 [PMID 37664457].
ISOC1 is affected by 2,2',4,4'-Tetrabromodiphenyl ether [PMID 31675489]; 2,4-dibromophenyl 2,4,6-tribromophenyl ether [PMID 31675489]; 2-methylcholine [PMID 21179406]; 4,4'-sulfonyldiphenol [PMID 34186270]; CGP 52608 [PMID 28238834]; Lactic Acid [PMID 30851411]; aflatoxin B1 [PMID 27153756]; all-trans-retinoic acid [PMID 23724009, 33167477]; bis(2-ethylhexyl) phthalate [PMID 31163220]; bisphenol A [PMID 31675489, 37567409]; cobalt dichloride [PMID 19320972]; copper(II) sulfate [PMID 19549813]; cyclosporin A [PMID 20106945, 23830897, 25562108]; decabromodiphenyl ether [PMID 31675489]; dexamethasone [PMID 25047013]; doxorubicin [PMID 29803840]; isotretinoin [PMID 20436886]; ivermectin [PMID 32959892]; progesterone [PMID 20864642, 23012394]; quercetin [PMID 21632981]; sunitinib [PMID 31533062]; thapsigargin [PMID 22378314]; tunicamycin [PMID 22378314]; valproic acid [PMID 23179753, 29154799].
ISOC1 is in a complex with RORA.